Negatively-super-coiled-DNAs (cpd27667) in ModelSEED biochemistry

Synonyms: a negatively supercoiled DNA

MetaCyc Negatively-super-coiled-DNAs

Formed in:
- ATP + Double-Stranded-DNAs <=> ADP + Phosphate + Negatively-super-coiled-DNAs (rxn18991, EC 5.6.2.b, 5.99.1.3)
Consumed in:
- Negatively-super-coiled-DNAs <=> Relaxed-DNAs (rxn18990, EC 5.6.2.a, 5.99.1.2)